Organism: Clostridium nexile DSM 1787
Source: RegPrecise 3
Regulator type: RNA regulatory element
Size: 1 genes in 1 operons
Method: comparative genomics reconstruction; positions are relative to the first gene's start codon

Regulated operons:
- metK. Element: TCTTATTCAGAGTGG... at -212 (score 63.7). Genes: metK (CLONEX_00524): S-adenosylmethionine synthetase (EC 2.5.1.6).

Regulon: SAM regulon
Biological process: Methionine biosynthesis
Effector: S-adenosylmethionine
Regulator family: RF00162
Regulog: SAM - Clostridiaceae
